Transcription factor: lab (labial)
Species: Drosophila melanogaster
Database: DroID transcription factor to gene interactions

Targets from REDfly-18-JAN-11 (1):
- lab (labial)
